EXOSC1 (exosome component 1)
Signalling relations curated in SPIKE. Organism: Homo sapiens.

- Interacts with: NUP160 (Y2H) [PMID 17145710]; EXOSC8 (Y2H) [PMID 15231747, 17145710]; EXOSC7 (IP) [PMID 12419256, 16189514]; MTMR3 (Y2H) [PMID 12419256, 17145710]; UPF2 (Y2H) [PMID 15231747]; EXOSC5 (IP) [PMID 12419256, 16189514]; EXOSC4 (IP) [PMID 15231747, 16189514]